Pathway figure: Regulatory networks governing biofilm formation
Paper: Biofilm formation by Bacillus subtilis: new insights into regulatory strategies and assembly mechanisms. Lynne S Cairns, et al. Mol Microbiol. 2014 Aug;93(4):587-598. PMC4238804, F2

Caption: Regulatory networks governing biofilm formation. Schematic of the complex regulatory pathways that control gene transcription during (A) planktonic growth and (B) growth as a biofilm. Rounded rectangles indicate proteins, triangles indicate open reading frames (ORFs), arrows indicate activation, T-bars indicate repression. Dashed arrows or T-bars indicate indirect activation and repression respectively. Green represents active gene transcription with a green arrow indicating translation, dark blue represents absence of gene transcription, red indicates a transcriptional repressor and orange indicates a protein–protein interaction. Light blue indicates a protein that is able to bind to DNA to activate transcription. Pink structure represents a flagellum, with the curved arrow indicating rotation and the cross indicating inhibition of flagellar rotation. Vertical rectangles labelled with “signal input” indicate sensor kinases for the Spo0A pathway, for more details see Vlamakis et al. (). Faded shading indicates parts of the pathway that are inactive.
